ssc-miR-145-5p
Sus scrofa, miRTarBase

Content: experimentally tested microRNA to target interactions; genes are those of the organism named

Repressed targets with strong evidence (1):
- IRS1 (insulin receptor substrate 1): Luciferase reporter assay, qRT-PCR, Western blot; PMID 23197937
